Cstf2t (MGI:MGI:1932622)
GO-CAM causal activity model. Organism: Mus musculus.

Annotated activities:
- Cstf2t has RNA binding [direct assay: PMID 11113135]
- Cstf2t acts causally upstream of or within mRNA 3'-end processing [author statement supported by traceable reference: PMID 11113135]